Pathway figure: CGAS-STING signaling pathway
Paper: Signaling by cGAS-STING in Neurodegeneration, Neuroinflammation and Aging. Bindu D. Paul, et al. Trends Neurosci. ;44(2):83-96. PMC8662531, F1
Text mining of the figure suggests these Homo sapiens genes: TREX1, CGAS, IRF3, TBK1
Text mining of the figure suggests these Mus musculus genes: Trex1, Cgas, Irf3, Tbk1

Caption: The cyclic GAMP synthase (cGAS) binds cytosolic DNA derived from the nucleus, mitochondria and pathogens such as viruses and bacteria to produce cGAMP from ATP and GTP. Cells also harbor DNases such as TREX1 and others which eliminate cytosolic DNAs to prevent activation of cGAS-STING as part of a homeostatic mechanism. cGAMP initiates the signaling cascade by binding to the endoplasmic reticulum (ER)-resident adaptor protein STING, which translocates to the ER-Golgi intermediate compartment (ERGIC) and to the Golgi apparatus, where it binds the TANK binding kinase (TBK1), which phosphorylates the interferon regulatory factor 3 (IRF3). IRF3 translocates to the nucleus and transcribes interferon stimulated genes (ISGs). TBK1 also activates inhibitor of nuclear factor β kinase (IKK), which in turn phosphorylates IκBα, which relieves inhibition of NF-κB (comprising the p65 and p50 subunits). NF-κB moves into the nucleus and transcribes its target genes. Together, the cytokines and interferons produced mount an immune response against the pathogenic entity.
